Pelargonidin 3-O-sophoroside (cpd15021) in ModelSEED biochemistry

formula C27H30O15, charge 0, mass 593.0; SMILES [O-]c1cc(O)cc2[o+]c(-c3ccc(O)cc3)c(O[C@@H]3O[C@H](CO)[C@@H](O)[C@H](O)[C@H]3O[C@@H]3O[C@H](CO)[C@@H](O)[C@H](O)[C@H]3O)cc12; InChIKey HASVPNDDKSXPGU-WGNLCONDSA-N

KEGG C16305; MetaCyc CPD-7843

Formed in:
- UDP-glucose + Pelargonidin 3-glucoside <=> UDP + H+ + Pelargonidin 3-O-sophoroside (rxn07667, EC 2.4.1.-, 2.4.1.297)
- Pelargonidin 3-glucoside + UDP-GLUCOSE <=> UDP + H+ + Pelargonidin 3-O-sophoroside (rxn24665, EC 2.4.1.-)